VPS37C: pathway-derived functional interactions
Reactome functional interaction network. Organism: Homo sapiens.

- VPS37C acts on [activation, catalysis, same complex, shared input] RPS27A, UBA52, UBB, UBC.
- VPS37C acts on [activation] ARL13B, CETN1, CFTR, HBB, HDAC6, HSPA8, IFT88, PARK7, PCNT, PLIN2, PLIN3, PPIA, RNASE1.
- VPS37C is functionally linked, without direction, to [same complex, same reaction, shared input] CHMP2A, CHMP2B, CHMP3, CHMP4A, CHMP4B, CHMP4C, CHMP6, CHMP7, VPS4A.
- VPS37C is functionally linked, without direction, to [same complex, same reaction] CHMP1A.
- VPS37C is functionally linked, without direction, to [same complex, shared input] CHMP5, NEDD4L, PDCD6IP, SNF8, VPS25, VPS36, VPS4B, VTA1.
- VPS37C is functionally linked, without direction, to [same complex] MVB12A, MVB12B, TSG101, UBAP1, VPS28.
- VPS37C is functionally linked, without direction, to [shared input] HGS, STAM, STAM2.